Pathway figure: Model showing RBR3 role in the RBR/E2F pathway controlling the expression of MCM2–7 genes, DNA replication, and cell transformation
Paper: Positive regulation of minichromosome maintenance gene expression, DNA replication, and cell transformation by a plant retinoblastoma gene. Paolo A. Sabelli, et al. Proc Natl Acad Sci U S A. 2009 Mar 10;106(10):4042-4047. PMC2645908, F5
Candidate Homo sapiens genes, from OCR of the figure and alias matching: MCM3, MCM5, MCM4, MCM7, MCM6, MCM2

Caption: Model showing RBR3 role in the RBR/E2F pathway controlling the expression of MCM2–7 genes, DNA replication, and cell transformation. RepA inhibits RBR1; thus, stimulating the pathway leading to S-phase gene expression, DNA synthesis, and cell transformation through up-regulation of RBR3. The transgenic approaches to down- or up-regulate RBR3 are indicated in italics. The dotted line illustrates a potential inhibitory effect of RepA on RBR3 ruled out by this work.
